EC 3.1.1.73: feruloyl esterase (BRENDA) (part 8 of 13)
Reaction: feruloyl-polysaccharide + H2O = ferulate + Polysaccharide

Fazary, A.E.; Hamad, H.A.; Lee, J.C.; Koskei, T.; Lee, C.K.; Ju, Y.H. Expression of feruloyl esterase from Aspergillus awamori in Escherichia coli: Characterization and crystal studies of the recombinant enzyme (2010), Int. J. Biol. Macromol., 46, 440-444.
Organisms: Aspergillus awamori
Protein: faeA (Q9P979)
Substrates and products: ethyl ferulate + H2O -> ferulic acid + ethanol
KM: 1.38 mM for ethyl ferulate
Specific activity: 1.85 µmol/min/mg (purified enzyme with a yield of 19.54%)
Subunits: x * 35000, SDS-PAGE
Molecular weight: 35000 Da (x * 35000, SDS-PAGE)
pH optimum: 5.5
Temperature optimum: 55 °C
pI: 4.2
pH stability: 4-9 (enzyme loses more than 50% of its activity when incubated at pH less than 3.5. About 40% of the activity remains after being treated at pH below 4.0 or over 8.0)
Thermal stability: 25-75 °C (more than 20% of the activity is retained after heating the enzyme at 85°C)
Storage: -70°C
Crystal structure: by hanging drop vapor diffusion method at 20°C, to 2.5 A resolution. Crystals of recombinant FaeA enzyme and its complex with ferulic acid belong to the triclinic space group P212121, with unit cell dimensions of a = 40.04, b = 48.98, c = 61.98 A and alpha = 98.65, beta = 93.98, gamma = 103.98, and a = 41.04, b = 49.28, c = 62.23 A and alpha = 98.01, beta = 92.12, gamma = 100.11, respectively
Cloning: PCR products ligated to pTZ57R/T cloning vector and expressed in competent Escherichia coli TBL21 strain
Purification: by Ni-NTA affinity chromatography and gel filtration, with 19.57% yield
Names used: FAEA; feruloyl esterase

Dodd, D.; Kocherginskaya, S.A.; Spies, M.A.; Beery, K.E.; Abbas, C.A.; Mackie, R.I.; Cann, I.K. Biochemical analysis of a beta-D-xylosidase and a bifunctional xylanase-ferulic acid esterase from a xylanolytic gene cluster in Prevotella ruminicola 23 (2009), J. Bacteriol., 191, 3328-3338.
Organisms: Prevotella ruminicola, Prevotella ruminicola 23
Substrates and products: 1-naphthyl butyrate + H2O -> butyric acid + 1-naphthol (esterase activity) [Prevotella ruminicola, Prevotella ruminicola 23]; feruloyl xylooligosaccharide + H2O -> ferulic acid + xylooligosaccharide (degrees of polymerization (X3 to X6) are hydrolyzed mostly to xylobiose, with some xylose also being released) [Prevotella ruminicola, Prevotella ruminicola 23]; feruloylated oat spelt xylan + H2O -> ferulic acid + ? (xylanase activity) [Prevotella ruminicola, Prevotella ruminicola 23]; methyl ferulate + H2O -> ferulic acid + methanol [Prevotella ruminicola, Prevotella ruminicola 23]; no xylobiose hydrolysis to xylose [Prevotella ruminicola, Prevotella ruminicola 23]
Function: physiological function (Xyn10D-Fae1A possesses both endo-beta-1,4-xylanase and ferulic acid esterase activities, Glu280 is an important residue for xylanase activity and Ser629 is an important residue for ferulic acid esterase activity. When incubated in combination with Xyn10D-Fae1A, the beta-D-glucosidase Xyl3A improves the release of xylose monomers from a hemicellulosic xylan substrate, thus these two enzymes function synergistically to depolymerize xylan. Two catalytic domains for Xyn10D-Fae1A are functionally coupled) [Prevotella ruminicola]
Variants: E280S (the ferulic acid esterase activity increases 3fold. Capacity for Xyn10D-Fae1A to depolymerize oat spelt xylan is attenuated) [Prevotella ruminicola]; S629A (the ferulic acid esterase activity for Xyn10D-Fae1A is attenuated. Depolymerizes xylan to an extent similar to the that of wild-type) [Prevotella ruminicola]
Subunits: homodimer (2 * 84000, gel filtration, exists either as monomer or homodimer in solution) [Prevotella ruminicola]; monomer (1 * 84000, hexahistidine fusion protein, SDS-PAGE, exists either as monomer or homodimer in solution) [Prevotella ruminicola]
Molecular weight: 84000 Da (1 * 84000, hexahistidine fusion protein, SDS-PAGE, exists either as monomer or homodimer in solution) [Prevotella ruminicola]; 84000 Da (2 * 84000, gel filtration, exists either as monomer or homodimer in solution) [Prevotella ruminicola]; 124000 Da (gel filtration) [Prevotella ruminicola]
pH optimum: 5 [Prevotella ruminicola]
Cloning: Xyn10D-Fae1A amplicons cloned into the pGEM-T vector via TA cloning and subcloned in frame with the hexahistidine-encoding sequence of a modified pET-28a expression vector by replacing the NdeI-XhoI polylinker, expressed in Escherichia coli BL-21 CodonPlus (DE3) RIL competent cells [Prevotella ruminicola]
Purification: Xyn10D-Fae1A purified by metal affinity chromatography and gel filtration [Prevotella ruminicola]
Names used: xylanase-ferulic acid esterase [Prevotella ruminicola]; Xyn10D-Fae1A [Prevotella ruminicola]

Fazary, A.; Ismadji, S.; Ju, Y. Stability and solubility studies of native and activated Aspergillus awamori feruloyl esterase (2009), J. Mol. Catal. B, 59, 190-196.
Organisms: Aspergillus awamori, Aspergillus awamori IFO 4033
Metals and ions: Ca2+ (activates, also acts to depress the thermal inactivation and chemical denaturation) [Aspergillus awamori]
Temperature range: 25-85 °C (free energy of activation and the corresponding enthalpy and entropy values do not change markedly) [Aspergillus awamori]
Thermal stability: 55 °C (addition of a higher amount of calcium ions (more than 0.3 mol/dm3) induces a decrease in enzymatic thermostability, independent of the amount of Ca2+ added) [Aspergillus awamori]
Names used: FAE-II [Aspergillus awamori]; feruloyl esterase [Aspergillus awamori]

Buanafina, M.M.; Langdon, T.; Hauck, B.; Dalton, S.; Timms-Taravella, E.; Morris, P. Targeting expression of a fungal ferulic acid esterase to the apoplast, endoplasmic reticulum or golgi can disrupt feruloylation of the growing cell wall and increase the biodegradability of tall fescue (Festuca arundinacea) (2010), Plant Biotechnol. J., 8, 316-331.
Organisms: Aspergillus niger
Substrates and products: ethyl ferulate + H2O -> ferulic acid + ethanol; release of cell wall hydroxycinnamic acids is enhanced by FAEA expression and this is amplified by exogenously applied xylanase. Release of cell wall sugars is enhanced by FAEA expression in the presence of exogenously applied cellulase. Highest FAEA-expressing plants show low ferulate levels and increased sugar release, compared with control plants, but no significant change in acid detergent lignin or in neutral or acid detergent fibre
Function: physiological function (endpoint in vitro-dry-matter-digestibility is enhanced by FAEA expression in some individual plants. Initial rates of cell wall fermentation are enhanced under rumen conditions by FAEA expression)
Expression: down-regulated (expression of the faeA gene is much lower with the native fungal Aspergillus apoplast sequence); up-regulated (expression of the faeA gene under the control of the rice actin promoter, is highest when FAEA is targeted to the apoplast with the plant-derived N-terminal apoplast targeting motifs from the potato protease inhibitor or with the mutated barley aleurain vacuole signal sequence. Endoplasmic reticulum-targeted and Golgi-targeted plants show intermediate FAE activities. FAE activity varies with leaf age, with the highest activities in young leaves)
Source tissue: up to 23% of the total FAE activity is found in detergent extracts of the residues of leaf tissue of plants transformed with FAEA targeted to the endoplasmic reticulum or Golgi, particularly those plants which show higher activity in soluble extracts such as plants T36 and T38. 50%60% of the FAEA activity is found in apoplast extracts
Cloning: transgenic Festuca arundinacea lines expressing the faeA gene under the rice actin, heat-shock and senescence promoters
Application: industry (targeting FAEA expression to the Golgi or apoplast is likely to be an effective strategy for improving wall digestibility in grass species used for fodder or cellulosic ethanol production)
Names used: FAEA; ferulic acid esterase

Goldstone, D.C.; Villas-Boas, S.G.; Till, M.; Kelly, W.J.; Attwood, G.T.; Arcus, V.L. Structural and functional characterization of a promiscuous feruloyl esterase (Est1E) from the rumen bacterium Butyrivibrio proteoclasticus (2010), Proteins, 78, 1457-1469.
Organisms: Butyrivibrio proteoclasticus
Substrates and products: ethyl 3-coumarincarboxylate + H2O -> 3-coumarincarboxylic acid + ethanol; ethyl cinnamate + H2O -> cinnamic acid + ethanol; ethyl ferulate + H2O -> ferulic acid + ethanol; active site of Est1E is located in a groove at the C-terminus of strand beta5 and is marked in each monomer by the presence of a phosphate molecule. The conserved catalytic triad is formed by the residues Ser105, His225, and Asp197. The nucleophile, Ser105, is located in a tight turn between strand beta5 and alpha3 forming the nucleophile elbow. The histidine residue, His225, is located in a loop prior to alpha8. The catalytic triad is completed by Asp197 located in the loop between beta11 and alpha7; p-nitrophenyl acetate + H2O -> p-nitrophenol + acetic acid; p-nitrophenyl butyrate + H2O -> p-nitrophenol + butyric acid; p-nitrophenyl laurate + H2O -> p-nitrophenol + lauric acid; p-nitrophenyl palmitate + H2O -> p-nitrophenol + palmitic acid
KM: 2-3 mM for p-nitrophenyl acetate (in 100 mM phosphate buffer, pH 7.2, at 37°C); 24 mM for p-nitrophenyl butyrate (in 100 mM phosphate buffer, pH 7.2, at 37°C)
kcat: 0.19 s-1 for p-nitrophenyl acetate (in 100 mM phosphate buffer, pH 7.2, at 37°C); 0.24 s-1 for p-nitrophenyl butyrate (in 100 mM phosphate buffer, pH 7.2, at 37°C)
kcat/KM: 100 mM-1 s-1 for p-nitrophenyl butyrate (in 100 mM phosphate buffer, pH 7.2, at 37°C); 120 mM-1 s-1 for p-nitrophenyl acetate (in 100 mM phosphate buffer, pH 7.2, at 37°C)
Specific activity: 2.6 µmol/min/mg (with ethyl cinnamate as substrate, in 100 mM phosphate buffer, pH 7.2, at 37°C); 2.9 µmol/min/mg (with xylan birchwood as substrate and p-coumaric acid as product, in 100 mM phosphate buffer, pH 7.2, at 37°C); 4 µmol/min/mg (with hemicellulose of ryegrass as substrate and trans-cinnamic acid as product, in 100 mM phosphate buffer, pH 7.2, at 37°C); 4.1 µmol/min/mg (with hemicellulose of ryegrass as substrate and p-coumaric acid as product, in 100 mM phosphate buffer, pH 7.2, at 37°C); 6.9 µmol/min/mg (with hemicellulose of ryegrass as substrate and ferulic acid as product, in 100 mM phosphate buffer, pH 7.2, at 37°C); 7.1 µmol/min/mg (with xylan birchwood as substrate and 3-coumarincarboxylic acid as product, in 100 mM phosphate buffer, pH 7.2, at 37°C); 7.9 µmol/min/mg (with xylan birchwood as substrate and trans-cinnamic acid as product, in 100 mM phosphate buffer, pH 7.2, at 37°C); 37 µmol/min/mg (with ethyl ferulate as substrate, in 100 mM phosphate buffer, pH 7.2, at 37°C); 199 µmol/min/mg (with ethyl 3-coumarincarboxylate as substrate, in 100 mM phosphate buffer, pH 7.2, at 37°C)
Subunits: dimer (gel filtration, in solution)
Molecular weight: 75000 Da (gel filtration, in solution)
Crystal structure: crystals of apo-Est1E grown in 17-22% PEG3350, 0.30.5 M NaH2PO4, to 1.6 A resolution. Crystals belong to space group P21 with unit cell dimensions a = 52.0, b = 108.8, c = 91.4 A, beta = 102.28, with four Est1E molecules in the asymmetric unit. Overall structure of apo-Est1E is a canonical alpha/beta-hydrolase fold with an insertion in the loop between the 6th and 7th strands of the central beta-sheet. Crystals of Se-Met Est1E, to 2.0 A resolution, belong to space group P21 with cell dimensions a = 41.0, b = 129.6, c = 50.6 A, beta = 106.28, with two molecules in the asymmetric unit. Est1E in complex with ferulic acid, to 2.1 A resolution, crystals belong to space group C2 and with a dimer in the asymmetric unit. Overall structure of Est1E with ferulic acid bound is unchanged from the apostructure
Cloning: PCR product cloned in the pDONR221 GATEWAY entry vecto. For protein expression, insert recombined into the pDEST17 GATEWAY expression vector and transformed into Escherichia coli BL21 (DE3) cells
Purification: by centrifugation, immobilized metal affinity chromatography and gel filtration
Application: industry (molecular details of Est1E from the suite of fiber-degrading enzymes from important rumen bacterium is a step toward mapping the complex conversion of plant biomass to valuable products-meat and milk-by ruminants)
Names used: Est1E; FA esterase; feruloyl esterase

Hegde, S.; Muralikrishna, G. Isolation and partial characterization of alkaline feruloyl esterases from Aspergillus niger CFR 1105 grown on wheat bran (2009), World J. Microbiol. Biotechnol., 25, 1963-1969.
Organisms: Aspergillus niger, Aspergillus niger CFR 1105
Protein: CFR 1105 [Aspergillus niger, Aspergillus niger CFR 1105]
Substrates and products: 4-nitrophenyl acetate + H2O -> acetic acid + 4-nitrophenol (FAE-1 and FAE-2) [Aspergillus niger, Aspergillus niger CFR 1105]; 4-nitrophenyl alpha-L-arabinofuranoside + H2O -> alpha-L-arabinofuranose + 4-nitrophenol (FAE-1 and FAE-2) [Aspergillus niger, Aspergillus niger CFR 1105]; 4-nitrophenyl beta-D-galactopyranoside + H2O -> beta-D-galactopyranose + 4-nitrophenol (FAE-1 and FAE-2) [Aspergillus niger, Aspergillus niger CFR 1105]; 4-nitrophenyl beta-D-mannopyranoside + H2O -> beta-D-mannopyranose + 4-nitrophenol (FAE-1 and FAE-2) [Aspergillus niger, Aspergillus niger CFR 1105]; 4-nitrophenyl beta-D-xylopyranoside + H2O -> beta-D-xylopyranose + 4-nitrophenol (FAE-1 and FAE-2) [Aspergillus niger, Aspergillus niger CFR 1105]; 4-nitrophenyl butyrate + H2O -> butyric acid + 4-nitrophenol (FAE-1 and FAE-2) [Aspergillus niger]; 4-nitrophenyl ferulate + H2O -> ferulic acid + 4-nitrophenol (best substrate for FAE-1 and FAE-2) [Aspergillus niger]
Activators (+): activity is maximal after 4 days in solid state as well as in submerged fermentations (32.5 and 31.5 U/g dry weight of wheat bran respectively) and the enzyme titers are comparable [Aspergillus niger]
KM: 2 mM for 4-nitrophenyl ferulate (purified FAE-1) [Aspergillus niger]; 3.3 mM for 4-nitrophenyl ferulate (purified FAE-2) [Aspergillus niger]
Specific activity: though the feruloyl esterase activity produced in solid state and submerged fermentations are comparable on day 5, specific activity in submerged fermentation conditions is nearly double than that of solid state ones [Aspergillus niger]; 0.0117 µmol/min/mg (purified FAE-2, with 4-nitrophenyl alpha-L-arabinofuranoside, 4-nitrophenyl beta-D-mannopyranoside or 4-nitrophenyl beta-D-xylopyranoside as substrates) [Aspergillus niger]; 0.015 µmol/min/mg (in submerged fermentations at 24 h) [Aspergillus niger]; 0.0167 µmol/min/mg (purified FAE-1, with 4-nitrophenyl butyrate, 4-nitrophenyl beta-D-galactopyranoside or 4-nitrophenyl beta-D-mannopyranoside as substrates) [Aspergillus niger]; 0.02 µmol/min/mg (purified FAE-2, with 4-nitrophenyl beta-D-galactopyranoside as substrate) [Aspergillus niger]; 0.025 µmol/min/mg (purified FAE-1, with 4-nitrophenyl alpha-L-arabinofuranoside or 4-nitrophenyl beta-D-xylopyranoside as substrates) [Aspergillus niger]; 0.0317 µmol/min/mg (purified FAE-2, with 4-nitrophenyl butyrate as substrate) [Aspergillus niger]; 0.0538 µmol/min/mg (crude extract) [Aspergillus niger]; 0.102 µmol/min/mg (purified FAE-2, with 4-nitrophenyl acetate as substrate) [Aspergillus niger]; 0.103 µmol/min/mg (purified FAE-1, with 4-nitrophenyl acetate as substrate) [Aspergillus niger]; 0.15 µmol/min/mg (purified FAE-1, with 4-nitrophenyl ferulate as substrate) [Aspergillus niger]; 0.1867 µmol/min/mg (purified FAE-2, with 4-nitrophenyl ferulate as substrate) [Aspergillus niger]; 0.195 µmol/min/mg (on day 3 in submerged fermentations, remains constant up to 5 days) [Aspergillus niger]; 0.213 µmol/min/mg (on day 2 in solid state fermentations, decreases thereafter) [Aspergillus niger]; 0.598 µmol/min/mg (11fold purified FAE-1) [Aspergillus niger]; 1.3 µmol/min/mg (24.8fold purified FAE-2) [Aspergillus niger]
Subunits: monomer (1* 50000, SDS-PAGE, purified FAE-1. 1* 55000, SDS-PAGE, purified FAE-2) [Aspergillus niger]
pH optimum: 6 (purified FAE-2) [Aspergillus niger]; 9 (purified FAE-1) [Aspergillus niger]
pH range: 5-10 (FAE-1 shows about 20% activity at pH 4.0, ca. 70% activity at pH 6.0, ca. 85% activity at pH 8.0 and ca. 50% activity at pH 10.0 and. FAE-2 shows about 10% activity at pH 4.0, ca. 50% activity at pH 6.0 and pH 10, ca. 75% activity at pH 8.0 and retains about 60% at pH 9.0) [Aspergillus niger]
Temperature optimum: 40 °C (purified FAE-1) [Aspergillus niger]; 40-50 °C (purified FAE-2) [Aspergillus niger]
pH stability: 10 (both FAE-1 and FAE-2 are stable at alkaline pH, retaining ca. 50% of their original activity at pH 10 after 2 h of incubation) [Aspergillus niger]
Thermal stability: 30-40 °C (60% of the activities are retained when FAE-1 and FAE-2 are preincubated at 50°C for 30 min) [Aspergillus niger]
Purification: FAE-1 and FAE-2, to homogeneity from the day 5 culture filtrate grown in submerged fermentations, by ammonium sulphate precipitation and ion exchange chromatography, 11fold and 24.8fold, with a recovery of 10 and 8.4%, respectively [Aspergillus niger]
Application: biotechnology (ability of the enzyme to be active in alkaline pH may be advantageous in biotechnological applications and especially in the treatment of alkaline woodpulp) [Aspergillus niger]
Names used: Fae-1 [Aspergillus niger]; FAE-2 [Aspergillus niger]; feruloyl esterase [Aspergillus niger]

Zhang, S.B.; Wu, Z.L. Identification of amino acid residues responsible for increased thermostability of feruloyl esterase A from Aspergillus niger using the PoPMuSiC algorithm (2011), Biores. Technol., 102, 2093-2096.
Organisms: Aspergillus niger, Aspergillus niger CIB 423.1
Protein: faeA (O42807) [Aspergillus niger, Aspergillus niger CIB 423.1]
Substrates and products: 4-nitrophenyl ferulate + H2O -> 4-nitrophenol + ferulate [Aspergillus niger, Aspergillus niger CIB 423.1]; methyl ferulate + H2O -> ferulic acid + methanol [Aspergillus niger, Aspergillus niger CIB 423.1]
KM: steady-state kinetics, overview [Aspergillus niger]; 12.87 mM for ferulate (pH 6.4, 40°C, mutant D93G) [Aspergillus niger]; 14.4 mM for ferulate (pH 6.4, 40°C, wild-type enzyme) [Aspergillus niger]; 20.1 mM for ferulate (pH 6.4, 40°C, mutant S187F) [Aspergillus niger]; 23.35 mM for ferulate (pH 6.4, 40°C, mutant D93G/S187F) [Aspergillus niger]
kcat: 62 s-1 for ferulate (pH 6.4, 40°C, wild-type enzyme) [Aspergillus niger]; 84 s-1 for ferulate (pH 6.4, 40°C, mutant D93G) [Aspergillus niger]; 790 s-1 for ferulate (pH 6.4, 40°C, mutant D93G/S187F) [Aspergillus niger]; 823 s-1 for ferulate (pH 6.4, 40°C, mutant S187F) [Aspergillus niger]
kcat/KM: 4.3 mM-1 s-1 for ferulate (pH 6.4, 40°C, wild-type enzyme) [Aspergillus niger]; 6.5 mM-1 s-1 for ferulate (pH 6.4, 40°C, mutant D93G) [Aspergillus niger]; 34 mM-1 s-1 for ferulate (pH 6.4, 40°C, mutant D93G/S187F) [Aspergillus niger]; 41 mM-1 s-1 for ferulate (pH 6.4, 40°C, mutant S187F) [Aspergillus niger]
Specific activity: 29.5 µmol/min/mg (wild-type enzyme, substrate 4-nitrophenyl ferulate, pH 6.4, 40°C) [Aspergillus niger]
Variants: D174A (site-directed mutagenesis, the mutant does not show changes in thermal stability compared to the wild-type enzyme) [Aspergillus niger]; D93G (site-directed mutagenesis, the mutant shows slightly increased thermal stability compared to the wild-type enzyme) [Aspergillus niger]; S187F (site-directed mutagenesis, the mutant shows highly increased thermal stability compared to the wild-type enzyme. The substitution of S187F reduces three possible hydrogen bonds) [Aspergillus niger]; S92A (site-directed mutagenesis, the mutant does not show changes in thermal stability compared to the wild-type enzyme) [Aspergillus niger]
pH optimum: 6.4 (assay at) [Aspergillus niger]
Temperature optimum: 40 °C (assay at) [Aspergillus niger]
Thermal stability: 50 °C (half-lives of wild-type enzyme and mutants S92A and D174A is 8 min, half-life of mutant D93G is 9.4 min, and of mutant S187F 60.5 min) [Aspergillus niger]
Cloning: expression of wild-type and mutant enzymes in Pichia pastoris strain KM71 [Aspergillus niger]
Names used: FAEA [Aspergillus niger]; feruloyl esterase A [Aspergillus niger]

Faulds, C.B.; Perez-Boada, M.; Martinez, A.T. Influence of organic co-solvents on the activity and substrate specificity of feruloyl esterases (2011), Biores. Technol., 102, 4962-4967.
Organisms: Aspergillus niger, Neurospora crassa, Talaromyces stipitatus
Substrates and products: 4-nitrophenyl acetate + H2O -> 4-nitrophenol + acetate [Neurospora crassa, Aspergillus niger, Talaromyces stipitatus]; methyl 4-coumarate + H2O -> 4-coumaric acid + methanol [Neurospora crassa, Talaromyces stipitatus]; methyl ferulate + H2O -> ferulic acid + methanol [Neurospora crassa, Aspergillus niger, Talaromyces stipitatus]; methyl p-coumarate + H2O -> 4-coumaric acid + methanol [Aspergillus niger]
Inhibitors (-): acetone [Aspergillus niger, Neurospora crassa, Talaromyces stipitatus]; DMSO [Aspergillus niger, Neurospora crassa, Talaromyces stipitatus]; ethanol [Aspergillus niger, Neurospora crassa, Talaromyces stipitatus]; methanol [Aspergillus niger, Neurospora crassa, Talaromyces stipitatus]; organic solvent inhibition kinetics with recombinant enzyme, overview [Aspergillus niger, Neurospora crassa, Talaromyces stipitatus]; Propanol [Aspergillus niger, Neurospora crassa, Talaromyces stipitatus]
pH optimum: 5 [Aspergillus niger]; 6-7 [Talaromyces stipitatus]; 6 [Neurospora crassa]
Temperature optimum: 55 °C [Neurospora crassa]; 55-60 °C [Aspergillus niger]; 60 °C [Talaromyces stipitatus]
Cloning: recombinant expression in Pichia pastoris [Neurospora crassa, Aspergillus niger, Talaromyces stipitatus]
Names used: AnFaeA [Aspergillus niger]; Cinnamoyl esterase [Neurospora crassa, Aspergillus niger, Talaromyces stipitatus]; FAE [Neurospora crassa, Aspergillus niger, Talaromyces stipitatus]; NcFaeB [Neurospora crassa]; TsFaeC [Talaromyces stipitatus]

McClendon, S.D.; Shin, H.D.; Chen, R.R. Novel bacterial ferulic acid esterase from Cellvibrio japonicus and its application in ferulic acid release and xylan hydrolysis (2011), Biotechnol. Lett., 33, 47-54.
Organisms: Cellvibrio japonicus, Cellvibrio japonicus NCIMB 10462
Protein: genes fee1A and fee1B [Cellvibrio japonicus, Cellvibrio japonicus NCIMB 10462]
Substrates and products: 4-nitrophenyl acetate + H2O -> 4-nitrophenol + acetate [Cellvibrio japonicus, Cellvibrio japonicus NCIMB 10462]; methyl 4-coumarate + H2O -> 4-coumaric acid + methanol [Cellvibrio japonicus]; methyl caffeate + H2O -> caffeic acid + methanol [Cellvibrio japonicus, Cellvibrio japonicus NCIMB 10462]; methyl ferulate + H2O -> ferulic acid + methanol [Cellvibrio japonicus, Cellvibrio japonicus NCIMB 10462]; methyl sinapate + H2O -> sinapic acid + methanol [Cellvibrio japonicus, Cellvibrio japonicus NCIMB 10462]; substrate specificity of Fee1B, overview [Cellvibrio japonicus, Cellvibrio japonicus NCIMB 10462]
Specific activity: 5.4 µmol/min/mg (above, purified recombinant enzyme, substrate is methyl caffeate, pH 7.0, 40°C) [Cellvibrio japonicus]; 10.5 µmol/min/mg (above, purified recombinant enzyme, substrate is methyl sinapate, pH 7.0, 40°C) [Cellvibrio japonicus]; 12.4 µmol/min/mg (above, purified recombinant enzyme, substrate is methyl 4-coumarate, pH 7.0, 40°C) [Cellvibrio japonicus]; 28 µmol/min/mg (above, purified recombinant enzyme, substrate is methyl ferulate, pH 7.0, 40°C) [Cellvibrio japonicus]; 50 µmol/min/mg (purifed recombinant enzyme, substrate is 4-nitrophenyl acetate, pH 7.0, 40°C) [Cellvibrio japonicus]
Variants: generation of a truncated Feel1B variant with reduced enzyme activity [Cellvibrio japonicus]
pH optimum: 6.5 [Cellvibrio japonicus]
pH range: 4.5-10 (activity range of Fee1B, profile overview) [Cellvibrio japonicus]
Temperature optimum: 35-40 °C [Cellvibrio japonicus]
Temperature range: 20-50 °C (activity range of Fee1B, profile overview) [Cellvibrio japonicus]
pH stability: purified recombinant Fee1B is fairly stable over a wide range of pH [Cellvibrio japonicus]
Thermal stability: 45 °C (purified recombinant Fee1B is stable at temperature up to 40°C. The enzyme loses about 30% activity upon incubation at 45°C for 30 min) [Cellvibrio japonicus]
Cloning: genes fee1A and fee1B, DNA and mino acid sequence determination and analysis, subcloning in Escherichia coli strain JM109, expression as His-tagged Fee1B in Escherichia coli strain BL21(DE3) [Cellvibrio japonicus]
Purification: recombinant His-tagged Fee1B 12fold from Escherichia coli strain BL21(DE3) by nickel affinity chromatography [Cellvibrio japonicus]
Names used: FAE [Cellvibrio japonicus]; Fee1B [Cellvibrio japonicus]; ferulic acid esterase [Cellvibrio japonicus]

Chandrasekharaiah, M.; Thulasi, A.; Bagath, M.; Kumar, D.P.; Santosh, S.S.; Palanivel, C.; Jose, V.L.; Sampath, K.T. Molecular cloning, expression and characterization of a novel feruloyl esterase enzyme from the symbionts of termite (Coptotermes formosanus) gut (2011), BMB Rep., 44, 52-57.
Organisms: uncultured bacterium
Protein: gene Ft3-7 amplified from a symbiont in the gut of Coptotermes formosanus
Natural substrates and products: ability of the purified Ft3-7 protein to release phenolic compounds from crude plant cell wall materials in the form of crop, e.g. wheat bran and spent grain, release of ferulic acid and diferulic acid together with xylanase
Substrates and products: ethyl ferulate + H2O -> ethanol + ferulate
Specific activity: 24.6 µmol/min/mg (recombinant enzyme, with substrate ethyl ferulate, pH 7.0, 37°C)
Source tissue: gut
pH optimum: 7 (recombinant enzyme)
pH range: 4.5-6.9 (the enzyme shows a broad optimum)
Temperature optimum: 37 °C (recombinant enzyme)
Thermal stability: 50 °C (the enzyme is stable below 45°C, it quickly loses activity above 50°C)
Cloning: gene Ft3-7, DNA and amino acid sequence determination and analysis, expression of His-tagged feruoyl esterase in Escherichia coli strain BL21
Purification: recombinant His-tagged feruoyl esterase from Escherichia coli strain BL21 by nickel affinity chromatography
Names used: FAE; the enzyme belongs to the type-D sub-class of ferulic acid esterases

Qi, M.; Wang, P.; Selinger, L.B.; Yanke, L.J.; Forster, R.J.; McAllister, T.A. Isolation and characterization of a ferulic acid esterase (Fae1A) from the rumen fungus Anaeromyces mucronatus (2011), J. Appl. Microbiol., 110, 1341-1350.
Organisms: Anaeromyces mucronatus, Anaeromyces mucronatus YE505
Protein: fae1A (F2YCB6) (gene fae1A) [Anaeromyces mucronatus, Anaeromyces mucronatus YE505]
Substrates and products: 2-naphthyl acetate + H2O -> 2-naphthol + acetate [Anaeromyces mucronatus, Anaeromyces mucronatus YE505]; ethyl ferulate + H2O -> ferulic acid + ethanol [Anaeromyces mucronatus, Anaeromyces mucronatus YE505]; methyl ferulate + H2O -> ferulic acid + methanol [Anaeromyces mucronatus, Anaeromyces mucronatus YE505]; Fae1A exhibist activity against a number of substrates including naphthyl fatty acid esters, 4nitrophenyl fatty acid esters and hydroxylcinnamic acid esters, it has a higher affinity for ethyl and methyl ferulate than for the acetyl esters. It releases ferulic acid and 4-coumaric acid from barley straw. A serine residue plays a role in its activity [Anaeromyces mucronatus, Anaeromyces mucronatus YE505]
Inhibitors (-): Fae1A is not affected by the addition of EDTA [Anaeromyces mucronatus]; phenylmethylsulfonyl fluoride [Anaeromyces mucronatus]
KM: 0.0052 mM for ethyl ferulate (pH 7.2, 37°C) [Anaeromyces mucronatus]; 0.0067 mM for methyl ferulate (pH 7.2, 37°C) [Anaeromyces mucronatus]
pH optimum: 7.2 [Anaeromyces mucronatus]
pH range: 5.5-8 (over 50% activity within this range) [Anaeromyces mucronatus]
Temperature optimum: 37 °C [Anaeromyces mucronatus]
Temperature range: 15-37 °C (activity is optimal at 37°C, but 60% of activity is retained at 15°C. No activity is observed at 45°C) [Anaeromyces mucronatus]
Cloning: gene fae1A, DNA and amino acid sequence determination and analysis, phylogenetic analysis, expression in Escherichia coli strain BL21(DE3) [Anaeromyces mucronatus]
Names used: Fae1A [Anaeromyces mucronatus]; ferulic acid esterase [Anaeromyces mucronatus]

Hassan, S.; Hugouvieux-Cotte-Pattat, N. Identification of two feruloyl esterases in Dickeya dadantii 3937 and induction of the major feruloyl esterase and of pectate lyases by ferulic acid (2011), J. Bacteriol., 193, 963-970.
Organisms: Dickeya dadantii, Dickeya dadantii 3937
Protein: formerly Erwinia chrysanthemi, genes faeT and faeD [Dickeya dadantii, Dickeya dadantii 3937]
Substrates and products: 4-nitrophenyl acetate + H2O -> 4-nitrophenol + acetate [Dickeya dadantii, Dickeya dadantii 3937]
Metals and ions: no difference in enzymatic activity through addition of cations Ca2+, Cu2+, Fe2+, Mg2+, or Mn2+ at 0.1-1 mM or 10 mM EDTA [Dickeya dadantii]
Activators (+): ferulic acid (strong activation of FaeD and FaeT resulting in 15fold and 4fold increase of the FaeD and FaeT activities, respectively, at 0.5 mM) [Dickeya dadantii]
Specific activity: 0.005 µmol/min/mg (about, recombinant feruoyl esterase FaeD, pH 7.5, 37°C, substrate 4-nitrophenyl acetate) [Dickeya dadantii]; 0.0083 µmol/min/mg (about, recombinant feruoyl esterase FaeT, pH 7.5, 37°C, substrate 4-nitrophenyl acetate) [Dickeya dadantii]; 0.0267 µmol/min/mg (about, recombinant feruoyl esterase FaeD, pH 7.5, 37°C, substrate 4-nitrophenyl acetate, in presence of 0.5 mM ferulic acid) [Dickeya dadantii]; 0.033 µmol/min/mg (about, recombinant feruoyl esterase FaeT, pH 7.5, 37°C, substrate 4-nitrophenyl acetate, in presence of 0.5 mM ferulic acid) [Dickeya dadantii]
Function: malfunction (when gene faeT is inactivated, the size of the esterase halo clearly decreased. When gene faeD is inactivated, only very low residual feruoyl esterase activity is detected, as observed in the faeD faeT double mutant) [Dickeya dadantii]; physiological function (the two feruloyl esterases, FaeD and FaeT, cleave the ester link between ferulate and the pectic or xylan chains. FaeD is an extracellular protein secreted by the Out system, responsible for pectinase secretion. Feruloyl esterases dissociate internal cross-links in the polysaccharide network of the plant cell wall, suppress the polysaccharide esterifications, and liberate ferulic acid, which contributes to the induction of pectate lyases. Together, these effects of feruloyl esterases could facilitate soft rot disease caused by pectinolytic bacteria. FaeD appears to be responsible for most feruloyl esterase activity in Dickeya dadantii) [Dickeya dadantii]
Expression: expression of genes faeT and faeD is not significantly affected by the addition of acetosyringone, benzoic acid, cinnamic acid, p-coumaric acid, vanillic acid, arabinogalactan, arabinose, galactose, galacturonate, mannose, pectin, polygalacturonate, rhamnose, salicine, xylose, or xylan [Dickeya dadantii]; up-regulated (feruoyl esterases FaeD and FaeT are induced by ferulic acid. The product of the adjacent gene faeR is involved in the positive control of faeD in response to ferulic acid. Moreover, ferulic acid acts in synergy with polygalacturonate to induce pectate lyases, the main virulence determinant of soft rot disease) [Dickeya dadantii]
Localisation: cytoplasm (feruloyl esterase FaeT) [Dickeya dadantii]; extracellular (feruloyl esterase FaeD, which is an extracellular protein secreted by the Out system) [Dickeya dadantii]
pH optimum: 6.5 (assay at) [Dickeya dadantii]
Temperature optimum: 37 °C (assay at) [Dickeya dadantii]
Cloning: genes faeT and faeD, DNA and amino acid sequence determination and analysis, overexpression in Escherichia coli strain BL21(DE3) [Dickeya dadantii]
Names used: FaeD [Dickeya dadantii]; FaeT [Dickeya dadantii]; FaeD and FaeT belong to the carbohydrate esterase family CE10 [Dickeya dadantii]

Thoern, C.; Gustafsson, H.; Olsson, L. Immobilization of feruloyl esterases in mesoporous materials leads to improved transesterification yield (2011), J. Mol. Catal. B, 72, 57-64.
Organisms: Humicola sp.
Natural substrates and products: methyl 4-coumarate + H2O -> 4-coumaric acid + methanol; methyl caffeate + H2O -> caffeic acid + methanol; methyl ferulate + H2O -> ferulic acid + methanol; methyl sinapate + H2O -> sinapic acid + methanol
Substrates and products: the enzyme performs transesterification of methyl ferulate with 1-butanol into butyl ferulate and methanol
Specific activity: specific transesterification activity of free and immobilized enzymes, overview
Source tissue: commercial preparation (crude enzyme preparation Depol 740L)
Variants: immobilization of feruloyl esterase on mesoporous silica as support. Immobilization in mesoporous silica with larger pore size of 9 nm shows higher protein loading and higher specific activity compared to immobilization with smaller pore size of 5 nm. Adsorption into mesoporous silica changes the product specificity of the enzymes to favor transesterification and decrease the rate of hydrolysis compared to free enzymes, overview. The immobilized enzyme has a butyl ferulate yield of up to 90%, significantly higher compared to free enzyme. Additionally, the immobilized enzymes shows an excellent operational stability and reusability, retaining 70% or more of the initial activity after 6 sequential runs, each lasting 6 days
pH optimum: 6 (assay at)
Temperature optimum: 50 °C (assay at)
Application: synthesis (feruloyl esterase, immobilized on mesoporous silica, is useful in the development of biocatalysts for customization of the antioxidant properties of hydroxycinnamic acids)
Names used: FAE